One subsystem of hp26695 (BioModels MODEL2404260001), a genome-scale metabolic model of an unnamed organism: 3 reactions and 1 gene.
The model assigns no subsystems; reactions are grouped by the KEGG pathway of their KEGG reaction, so a group may be only a fragment of its pathway.

1. Isoleucine transaminase, EC 2.6.1.42
   2-Oxoglutarate + L-Isoleucine <=> (S)-3-Methyl-2-oxopentanoate + L-Glutamate  (cytosol)
   Genes: ilvE [HP1468]

2. Leucine transaminase, EC 2.6.1.42, 2.6.1.6, 2.6.1.67
   2-Oxoglutarate + L-Leucine => 4-Methyl-2-oxopentanoate + L-Glutamate  (cytosol)
   Genes: ilvE [HP1468]

3. Valine transaminase, EC 2.6.1.42, 2.6.1.6
   2-Oxoglutarate + L-Valine => 3-Methyl-2-oxobutanoate + L-Glutamate  (cytosol)
   Genes: ilvE [HP1468]

Subsystem: Glucosinolate biosynthesis